Apoptotic pathways involved in CIAKI
Mechanisms of Cisplatin-Induced Acute Kidney Injury: Pathological Mechanisms, Pharmacological Interventions, and Genetic Mitigations. Kristen Renee McSweeney, et al. Cancers (Basel). 2021 Apr;13(7):1572. PMC8036620, F4

Apoptotic pathways involved in CIAKI. Cisplatin stimulation of ROS leads to cytochrome release and effector caspase activation in the Intrinsic/mitochondrial pathway (red) [,,], ER stress is involved in two mechanisms, through stimulation of PERK to promote ER stress induced caspase-3 activation (blue) []. Extrinsic apoptosis is caused by TNFR1 signaling caspase-8 (green).

Candidate Homo sapiens genes, from OCR of the figure and alias matching: TRADD, ATF4, FADD
